NEU2 (Sialidase-2, Q9Y3R4), Homo sapiens

Lipid metabolism enzyme curated in SwissLipids (SLP:000001360). Curated reactions: 5.

1. H2O + α-N-acetylneuraminosyl-(2→3)-β-D-galactosyl-(1→3)-N-acetyl-β-D-galactosaminyl-(1→4)-[α-N-acetylneuraminosyl-(2→8)-α-N-acetylneuraminosyl-(2→3)]-β-D-galactosyl-(1→4)-β-D-glucosyl-(1↔1ʼ)-ceramide => N-acetylneuraminate + β-D-galactosyl-(1→3)-N-acetyl-β-D-galactosaminyl-(1→4)-[α-N-acetylneuraminosyl-(2→8)-α-N-acetylneuraminosyl-(2→3)]-β-D-galactosyl-(1→4)-β-D-glucosyl-(1↔1ʼ)-ceramide (RHEA:47829)
2. α-N-acetylneuraminosyl-(2→3)-β-D-galactosyl-(1→3)-N-acetyl-β-D-galactosaminyl-(1→4)-[α-N-acetylneuraminosyl-(2→3)]-β-D-galactosyl-(1→4)-β-D-glucosyl-(1↔1ʼ)-ceramide + H2O => β-D-galactosyl-(1→3)-β-D-galactosaminyl-(1→4)-[ α-N-acetylneuraminosyl-(2→3)]-β-D-galactosyl-(1→4)-β-D-glucosyl-(1↔1ʼ)-ceramide + N-acetylneuraminate (RHEA:47833)
3. H2O + alpha-N-acetylneuraminyl-(2->3)-beta-D-galactosyl-(1->4)-N-acetyl-beta-D-glucosaminyl-(1->3)-beta-D-galactosyl-(1->4)-beta-D-glucosyl-(11')-N-acyl-sphing-4-enine => beta-D-galactosyl-(1->4)-N-acetyl-beta-D-glucosaminyl-(1->3)-beta-D-galactosyl-(1->4)-D-glucosyl-(11')-N-acyl-sphing-4-enine + N-acetylneuraminate (RHEA:47853)
4. β-D-galactosyl-(1→3)-β-D-galactosaminyl-(1→4)-[ α-N-acetylneuraminosyl-(2→3)]-β-D-galactosyl-(1→4)-β-D-glucosyl-(1↔1ʼ)-ceramide + H2O => N-acetylneuraminate + beta-D-galactosyl-(1->3)-N-acetyl-beta-D-galactosaminyl-(1->4)-beta-D-galactosyl-(1->4)-beta-D-glucosyl-(11')-ceramide (RHEA:47873)
5. β-D-galactosyl-(1→3)-N-acetyl-β-D-galactosaminyl-(1→4)-[α-N-acetylneuraminosyl-(2→8)-α-N-acetylneuraminosyl-(2→3)]-β-D-galactosyl-(1→4)-β-D-glucosyl-(1↔1ʼ)-ceramide + H2O => β-D-galactosyl-(1→3)-β-D-galactosaminyl-(1→4)-[ α-N-acetylneuraminosyl-(2→3)]-β-D-galactosyl-(1→4)-β-D-glucosyl-(1↔1ʼ)-ceramide + N-acetylneuraminate (RHEA:47877)